Reaction: UDP-D-glucose + [Protein]-L-serine <=> UDP + G13051
KEGG reaction R09315

## Equation
UDP-D-glucose + [Protein]-L-serine <=> UDP + G13051

## Compounds
* [Protein]-L-serine (C02189, C4H6N2O3R2)

## Pathways
* Other types of O-glycan biosynthesis (map00514)

## Enzymes
* EGF-domain serine glucosyltransferase (EC 2.4.1.376)

## Orthologs
* EGF-domain serine glucosyl/xylosyltransferase (POGLUT1, RUMI, K13667): human POGLUT1

## Cross-references
* RHEA: 58119
